Phospholipid metabolism in Streptococcus pneumoniae (strain ATCC BAA-255 / R6)

Class: Lipid metabolism

Member: 1-acyl-sn-glycerol-3-phosphate acyltransferase, gene plsC (spr1465), UniProt Q8DNY1, EC 2.3.1.n4
  a fatty acyl-[ACP] + a 1-acyl-sn-glycero-3-phosphate = a 1,2-diacyl-sn-glycero-3-phosphate + holo-[ACP] [RHEA:42296] PMID:16949372
  hexadecanoyl-[ACP] + 1-hexadecanoyl-sn-glycero-3-phosphate => 1,2-dihexadecanoyl-sn-glycero-3-phosphate + holo-[ACP] [RHEA:54972] PMID:16949372
  Location: Membrane; Multi-pass membrane protein
Member: Phosphate acyltransferase, gene plsX (spr0037), UniProt Q8DRN3, EC 2.3.1.274
  a fatty acyl-[ACP] + phosphate = an acyl phosphate + holo-[ACP] [RHEA:42292] PMID:16949372
  hexadecanoyl-[ACP] + phosphate => hexadecanoyl phosphate + holo-[ACP] [RHEA:54964] PMID:16949372
  Regulation: Magnesium ions lead to a slight increase in the catalytic activity.
  Location: Cytoplasm
  Evidence for the pathway: by sequence model
Member: Glycerol-3-phosphate acyltransferase, gene plsY (spr0755), UniProt P0A4Q0, EC 2.3.1.275
  an acyl phosphate + sn-glycerol 3-phosphate = a 1-acyl-sn-glycero-3-phosphate + phosphate [RHEA:34075] PMID:16949372
  hexadecanoyl phosphate + sn-glycerol 3-phosphate => 1-hexadecanoyl-sn-glycero-3-phosphate + phosphate [RHEA:54968] PMID:16949372
  Regulation: Inhibited by acyl-CoA and 1-acylglycerol-3-phosphate.
  Location: Cell membrane; Multi-pass membrane protein
  Function: Catalyzes the transfer of an acyl group from acyl-phosphate (acyl-PO(4)) to glycerol-3-phosphate (G3P) to form lysophosphatidic acid (LPA). This enzyme utilizes acyl-phosphate as fatty acyl donor, but not acyl-CoA or acyl-ACP.
